EC 2.7.11.30: receptor protein serine/threonine kinase (BRENDA) (part 3 of 3)

Subunits:
- ALK5 is the intracellular domain of the transforming growth factor beta type-I receptor; Homo sapiens [Peng 2005]
- the GsSRK protein has 11 sub domains within the highly conserved kinase catalytic domain (KD, residues 518-787) including protein kinase active sites, ATP binding sites, substrate binding sites, and two activation loops (A-loop, residues 655-661 and residues 676-679). Besides the conserved kinase domain, GsSRK also contains a B lectin (bulb-type mannose-specific lectin) region at the N-terminus, which is involved in recognizing diverse carbohydrates containing mannose and a wide variety of biological processes; Glycine soja [Sun 2013]
- x * 55000-72000, different cell sources, SDS-PAGE; Rattus norvegicus [Zhang 2006]
- x * 56000, isoform RIPK3, SDS-PAGE; Gallus gallus [Li 2020]
- x * 66100, calculated from amino acid sequence; Paralichthys olivaceus [Liu 2018]
- x * 76000, isoform RIPK1, SDS-PAGE; Gallus gallus [Li 2020]
- x * 93220, sequence calculation; Glycine soja [Sun 2013]
- More ALK3 crystal structure model analysis; Homo sapiens [Harrison 2003]

Molecular weight:
- 65000 Da (ALK1 protein, determined by SDS-PAGE); Homo sapiens [Upton 2009]
- 93220 Da; Glycine soja [Sun 2013]

pH optimum:
- 7.4 (assay at); Mus musculus [Yakymovych 2004]
- 7.5 (assay at); Homo sapiens, Mus musculus [Ge 2004, Ottesen 2004, Peng 2005, Sawyer 2004]

Temperature optimum:
- 22 °C (assay at); Mus musculus [Yakymovych 2004]
- 22-30 °C (assay at); Homo sapiens [Ottesen 2004]
- 25 °C (assay at); Homo sapiens [Ge 2004]
- 30 °C (assay at); Homo sapiens, Mus musculus [Peng 2005, Sawyer 2004]

pI:
- 6.1 (calculated from amino acid sequence); Paralichthys olivaceus [Liu 2018]
- 6.12 (sequence calculation); Glycine soja [Sun 2013]

Cloning:
- activin receptor-like kinase 1 gene, ALK1 is located on chromosome 12q13, DNA and amino acid sequence determination of wild-type and mutant enzymes, genotyping; Homo sapiens [Fujiwara 2008]
- ALK7, DNA and amino acid sequence determination and analysis, genetic organization, determination of several isoforms by alternative splicing of ALK7; Homo sapiens [Roberts 2003]
- co-expression and co-localization of ALK1 mutant Q201D and cytoplasmic PEG10-RF1 mutant YFP in COS-1 cells, expression of ALK1 and ALK5 with PEG10-RF1 in a two-hydrid system in Saccharomyces cerevisiae, overview; Homo sapiens [Lux 2005]
- DNA and amino acid sequence determination and analysis of type II receptor serine/threonine kinase, SmRK2, which is expressed in three different transcripts: one encoding a full-length receptor with 5'- and 3'-UTRs, a second one encoding a longer form containing no 3'-UTR and no stop codon, and a third truncated version encoding the first 53 amino acids of the N-terminus, phylogenetic tree, expression of GST-tagged SmRK2 in Escherichia coli strain BL21(DE3); Schistosoma mansoni [Forrester 2004]
- expressed in P-19 cells; Rattus norvegicus [Mazerbourg 2004]
- expression of ALK1 and ALK5 in 293T cells, Hep-G2 cells, and in COS-7 cells using the adenovirus transfection system; Mus musculus [Goumans 2003]
- expression of ALK7 in COS cells, native expression analysis of ALK7 in different cells types; Rattus norvegicus [Zhang 2006]
- expression of HA-tagged wild-type ALK7 in rat FaO hepatoma cells and transiently of HA-tagged ALK mutant T194D in human Hep3B hepatoma cells using the adenovirus infection method, expression leads in both cases to an apoptosis-positive phenotype, expression of inactive ALK7 mutant K222R dos not cause an altered phenotype; Homo sapiens [Kim 2004]
- expression of His-tagged transforming growth factor-beta type I receptor kinase domain mutant T204D in Spodoptera frugiperda Sf9 cells using the baculovirus infection system; Homo sapiens [Sawyer 2004]
- expression of His-tagged wild-type and mutant ALK5 in Spodoptera frugiperda Sf9 cells using the baculovirus infection system; Homo sapiens [Peng 2005]
- functional co-expression of TGF-beta and the soluble intracellular domain of the TGF-beta type I receptor in murine mammary gland epithelial cells and in mink lung epithelial cells inducing growth inhibition; Homo sapiens [Ge 2004]
- gene ALK5, transient recombinant expression of FLAG-tagged enzyme mutant T202D in HEKT293 cells; Homo sapiens [Chen 2016]
- gene GsSRK, DNA and amino acid sequence determination and analysis, quantitative real-time PCR expression analysis, recombinant expression under the control of the strong constitutive CaMV35S promoter in transgenic Arabidopsis thaliana plants transfected using Agrobacterium tumefaciens strain LBA4404. Overexpression of GsSRK in Arabidopsis thaliana enhances plant tolerance to high salinity; Glycine soja [Sun 2013]
- surface expression of wild-type and mutant ALK4 type I receptors in HEK293T cells, expression of wild-type and mutant ALK4 type I receptors in mink lung epithelial cells, Mv1Lu cells; Homo sapiens [Harrison 2003]
- transient expression of ALK2 and ALK5 in C3H10T1/2 cells using the adenovirus transfection system; Gallus gallus [Desgrosellier 2005]
- transient expression of wild-type and mutant enzymes in COS-7 cells, and in Min-6 and Hep-G2 cells; Homo sapiens [Watanabe 2008]

Purification:
- recombinant His-tagged transforming growth factor-beta type I receptor kinase domain mutant T204D from insect Sf9 cells by nickel affinity chromatography; Homo sapiens [Sawyer 2004]
- recombinant His-tagged wild-type and mutant ALK5 from Spodoptera frugiperda Sf9 cells by nickel affinity chromatography; Homo sapiens [Peng 2005]

Application:
- diagnostics (next to the Curaçao criteria, genetic analysis contributes as an essential tool to a reliable diagnosis of clinically affected hereditary hemorrhagic telangiectasia patients and clinically unsymptomatic hereditary hemorrhagic telangiectasia patients, thus helping to take early preventive measures even before the occurrence of first clinical symptoms, the PCR-SSP technique can facilitate this high task of genetic analysis in routine hereditary hemorrhagic telangiectasia diagnostics and underlines the importance of using molecular diagnosis for early identification of individuals carrying mutations and being at risk of vascular complications); Homo sapiens [Haneen 2009]
- medicine (potential for activin receptor-like kinase-5 inhibition in prevention and progression of disease, inhibition of activin receptor-like kinase-5 signaling in vivo with the selective small-molecule inhibitor IN-1233 prevented pulmonary arterial hypertension, right ventricular hypertrophy, and vascular remodeling after monocrotaline injection and inhibited the progression of established pulmonary arterial hypertension in this model); Rattus norvegicus [Long 2009]
- medicine (therapeutic potential of TBRI inhibitors in myelodysplastic syndrome, MDS. The myelodysplastic syndromes (MDS) are clonal stem cell disorders characterized by cytologic dysplasia and ineffective hematopoiesis); Homo sapiens [Zhou 2011]
- medicine the RIPK2 rs16900627 minor allele is significantly associated with the susceptibility to gastric cancer; Homo sapiens [Ota 2018]
- pharmacology (enzyme inhibitor (1'R,5'S,6'S)-2-(3',5'-dibromo-1',6'-dihydroxy-4'-oxocyclohex-2'-enyl) acetonitrile is a potential therapeutic agent for fibrotic disease and cancer treatment); Homo sapiens [Chen 2016]

Names used:
- ALK7 is a type I serine/threonine kinase receptor belonging to the TGF-beta family of proteins; Homo sapiens [Kim 2004]
- the RSTK belong to the TGF-beta family of receptor serine/threonine kinases; Schistosoma mansoni [Forrester 2004]
- the enzyme belongs to the TGF-beta superfamily of enzymes; Rattus norvegicus [Zhang 2006]
- activin receptor-like kinase 1; Homo sapiens, Mus musculus [Lux 2005, Goumans 2003, Haneen 2009, Li 2008]
- activin receptor-like kinase 1 gene; Homo sapiens [Fujiwara 2008]
- activin receptor-like kinase 2; Gallus gallus [Desgrosellier 2005]
- activin receptor-like kinase 5; Gallus gallus, Homo sapiens, Mus musculus, Rattus norvegicus [Desgrosellier 2005, Lux 2005, Goumans 2003, Mazerbourg 2004, Chen 2016]
- activin receptor-like kinase 6; Ovis aries [Young 2008]
- activin receptor-like kinase 7; Homo sapiens, Rattus norvegicus [Roberts 2003, Zhang 2006, Watanabe 2008, Xu 2008b]
- activin receptor-like kinase-5; Rattus norvegicus [Long 2009]
- activin receptor-like kinase-7; Homo sapiens [Kim 2004]
- activin receptor-like-kinase 1; Mus musculus [Mahmoud 2009]
- activin-like kinase receptor 1; Homo sapiens [Upton 2009]
- activin-like kinase receptor 4; Homo sapiens [Harrison 2003]
- ACTR-IC; Homo sapiens [Roberts 2003]
- ACVRL1; Homo sapiens, Mus musculus [Haneen 2009, Mahmoud 2009]
- ALK-1; Rattus norvegicus [Long 2009]
- ALK1; Homo sapiens, Mus musculus [Lux 2005, Goumans 2003, Fujiwara 2008, Upton 2009, Mahmoud 2009, Li 2008]
- ALK2; Gallus gallus [Desgrosellier 2005]
- ALK4; Homo sapiens [Harrison 2003]
- ALK5; Homo sapiens, Gallus gallus, Mus musculus, Rattus norvegicus [Peng 2005, Desgrosellier 2005, Ungefroren 2005, Lux 2005, Goumans 2003, Mazerbourg 2004, Kim 2008, Chen 2016]
- ALK5 (gene and protein name); Homo sapiens [Chen 2016]
- alk5 kinase; Homo sapiens [Zhou 2008, Zhou 2011]
- ALK6; Ovis aries [Young 2008]
- ALK7; Homo sapiens, Rattus norvegicus [Roberts 2003, Zhang 2006, Kim 2004, Watanabe 2008, Xu 2008b]
- BM-PRI; Rattus norvegicus [Mazerbourg 2004]
- BM-PRII; Rattus norvegicus [Mazerbourg 2004]
- BMP type I receptor; Rattus norvegicus [Mazerbourg 2004]
- BMP type II receptor; Mus musculus, Rattus norvegicus [Yakymovych 2004, Mazerbourg 2004]
- BMPR-II; Rattus norvegicus, Homo sapiens [Long 2009, Upton 2009]
- BMPR2; Homo sapiens [Fujiwara 2008]
- BMPRII; Mus musculus [Yakymovych 2004]
- bone morphogenetic protein receptor II gene; Homo sapiens [Fujiwara 2008]
- bone morphogenetic protein type II receptor; Rattus norvegicus, Homo sapiens [Mazerbourg 2004, Upton 2009]
- CARD3; Paralichthys olivaceus [Liu 2018]
- CARDIAK; Paralichthys olivaceus [Liu 2018]
- CCK; Paralichthys olivaceus [Liu 2018]
- G-type lectin S-receptor-like serine/threonine protein kinase; Glycine soja [Sun 2013]
- GsSRK; Glycine soja [Sun 2013]
- receptor interacting serine/threonine kinase 2; Homo sapiens [Ota 2018]
- receptor serine/threonine kinase; Schistosoma mansoni [Forrester 2004]
- receptor-interacting serine/threonine kinase 1 (isoform); Gallus gallus [Li 2020]
- receptor-interacting serine/threonine kinase 2; Paralichthys olivaceus [Liu 2018]
- receptor-interacting serine/threonine kinase 3 (isoform); Gallus gallus [Li 2020]
- receptor-like protein kinase; Glycine soja [Sun 2013]
- RICK; Paralichthys olivaceus [Liu 2018]
- RIP2; Paralichthys olivaceus [Liu 2018]
- rIPK1 (isoform); Gallus gallus [Li 2020]
- RIPK2; Paralichthys olivaceus, Homo sapiens [Liu 2018, Ota 2018]
- RIPK3 (isoform); Gallus gallus [Li 2020]
- Rlk; Glycine soja [Sun 2013]
- RSTK; Schistosoma mansoni [Forrester 2004]
- serine/threonine receptor kinase; Mus musculus [Yakymovych 2004]
- SmRK2; Schistosoma mansoni [Forrester 2004]
- TbetaKI; Homo sapiens [Ge 2004]
- TbetaR-I; Mus musculus, Homo sapiens [Sawyer 2004, Yakymovych 2004]
- TbetaR-II; Mus musculus [Yakymovych 2004]
- TbetaRI; Homo sapiens, Mus musculus [Peng 2005, Goumans 2003]
- TbetaRI kinase; Homo sapiens [Ottesen 2004]
- TbetaRI receptor kinase; Homo sapiens [Ottesen 2004]
- TbetaRII; Mus musculus [Goumans 2003]
- TBRI; Homo sapiens [Zhou 2008, Zhou 2011]
- TBRI kinase; Homo sapiens [Zhou 2011]
- TGF-beta receptor; Rattus norvegicus, Mus musculus, Homo sapiens [Liu 2003, Yakymovych 2004, Goumans 2003, Fink 2003]
- TGF-beta receptor 1; Homo sapiens [Roberts 2003]
- TGF-beta receptor I; Homo sapiens, Gallus gallus [Ge 2004, Desgrosellier 2005]
- TGF-beta receptor I kinase; Homo sapiens [Peng 2005, Zhou 2008, Zhou 2011]
- TGF-beta receptor II; Gallus gallus [Desgrosellier 2005]
- TGF-beta receptor II kinase; Homo sapiens [Xu 2008a]
- TGF-beta receptor kinase; Homo sapiens [Halder 2005]
- TGF-beta type I receptor; Homo sapiens [Ungefroren 2005, Lux 2005]
- TGF-beta type I receptor kinase; Mus musculus, Homo sapiens, Rattus norvegicus [Sawyer 2004, Kim 2008, Zhao 2008]
- TGF-beta type I receptor serine/threonine kinase; Homo sapiens [Chen 2016]
- TGF-beta type-I receptor; Homo sapiens [Peng 2005]
- TGFbetaRI/II kinase; Homo sapiens [Xu 2008a]
- TGFBR1; Homo sapiens [Chen 2016]
- transforming growth factor beta type-I receptor; Homo sapiens [Peng 2005]
- transforming growth factor-beta receptor; Rattus norvegicus, Mus musculus, Homo sapiens [Liu 2003, Yakymovych 2004, Lux 2005, Goumans 2003, Fink 2003]
- transforming growth factor-beta receptor 1; Homo sapiens [Roberts 2003]
- transforming growth factor-beta receptor I; Homo sapiens, Gallus gallus [Ge 2004, Desgrosellier 2005]
- transforming growth factor-beta receptor II; Gallus gallus [Desgrosellier 2005]
- transforming growth factor-beta type 1 receptor kinase; Homo sapiens [Zhao 2008]
- transforming growth factor-beta type I receptor; Homo sapiens [Ungefroren 2005]
- transforming growth factor-beta type I receptor kinase; Mus musculus, Homo sapiens [Sawyer 2004]
- transforming growth factor-beta type1 receptor kinase; Rattus norvegicus [Kim 2008]
- TRKI; Homo sapiens [Halder 2005]
- type I receptor kinase; Homo sapiens [Ge 2004]
- type I receptor TGF-beta kinase; Homo sapiens [Bueno 2008]
- type I serine/threonine kinase; Rattus norvegicus [Zhang 2006]
- type II receptor serine/threonine kinase; Schistosoma mansoni [Forrester 2004]

Organism:
- ALK4 is a type I transmembrane serine/threonine kinase receptor; Homo sapiens [Harrison 2003]

References:
[Ge 2004] Ge, R.; Rajeev, V.; Subramanian, G.; Reiss, K.A.; Liu, D.; Higgins, L.; Joly, A.; Dugar, S.; Chakravarty, J.; Henson, M.; McEnroe, G.; Schreiner, G.; Reiss, M. Selective inhibitors of type I receptor kinase block cellular transforming growth factor-beta signaling (2004), Biochem. Pharmacol., 68, 41-50.
[Ottesen 2004] Ottesen, J.J.; Huse, M.; Sekedat, M.D.; Muir, T.W. Semisynthesis of phosphovariants of Smad2 reveals a substrate preference of the activated TbetaRI kinase (2004), Biochemistry, 43, 5698-5706.
[Peng 2005] Peng, S.B.; Yan, L.; Xia, X.; Watkins, S.A.; Brooks, H.B.; Beight, D.; Herron, D.K.; Jones, M.L.; Lampe, J.W.; McMillen, W.T.; Mort, N.; Sawyer, J.S.; Yingling, J.M. Kinetic characterization of novel pyrazole TGF-beta receptor I kinase inhibitors and their blockade of the epithelial-mesenchymal transition (2005), Biochemistry, 44, 2293-2304.
[Roberts 2003] Roberts, H.J.; Hu, S.; Qiu, Q.; Leung, P.C.; Caniggia, I.; Gruslin, A.; Tsang, B.; Peng, C. Identification of novel isoforms of activin receptor-like kinase 7 (ALK7) generated by alternative splicing and expression of ALK7 and its ligand, Nodal, in human placenta (2003), Biol. Reprod., 68, 1719-1726.
[Sawyer 2004] Sawyer, J.S.; Beight, D.W.; Britt, K.S.; Anderson, B.D.; Campbell, R.M.; Goodson, T.Jr.; Herron, D.K.; Li, H.Y.; McMillen, W.T.; Mort, N.; Parsons, S.; Smith, E.C.; Wagner, J.R.; Yan, L.; Zhang, F.; Yingling, J.M. Synthesis and activity of new aryl- and heteroaryl-substituted 5,6-dihydro-4H-pyrrolo[1,2-b]pyrazole inhibitors of the transforming growth factor-beta type I receptor kinase domain (2004), Bioorg. Med. Chem. Lett., 14, 3581-3584.
[Desgrosellier 2005] Desgrosellier, J.S.; Mundell, N.A.; McDonnell, M.A.; Moses, H.L.; Barnett, J.V. Activin receptor-like kinase 2 and Smad6 regulate epithelial-mesenchymal transformation during cardiac valve formation (2005), Dev. Biol., 280, 201-210.
[Zhang 2006] Zhang, N.; Kumar, M.; Xu, G.; Ju, W.; Yoon, T.; Xu, E.; Huang, X.; Gaisano, H.; Peng, C.; Wang, Q. Activin receptor-like kinase 7 induces apoptosis of pancreatic beta cells and beta cell lines (2006), Diabetologia, 49, 506-518.
[Liu 2003] Liu, C.; Gaca, M.D.; Swenson, E.S.; Vellucci, V.F.; Reiss, M.; Wells, R.G. Smads 2 and 3 are differentially activated by transforming growth factor-beta (TGF-beta) in quiescent and activated hepatic stellate cells. Constitutive nuclear localization of Smads in activated cells is TGF-beta-independent (2003), J. Biol. Chem., 278, 11721-11728.
[Harrison 2003] Harrison, C.A.; Gray, P.C.; Koerber, S.C.; Fischer, W.; Vale, W. Identification of a functional binding site for activin on the type I receptor ALK4 (2003), J. Biol. Chem., 278, 21129-21135.
[Kim 2004] Kim, B.C.; van Gelder, H.; Kim, T.A.; Lee, H.J.; Baik, K.G.; Chun, H.H.; Lee, D.A.; Choi, K.S.; Kim, S.J. Activin receptor-like kinase-7 induces apoptosis through activation of MAPKs in a Smad3-dependent mechanism in hepatoma cells (2004), J. Biol. Chem., 279, 28458-28465.
[Yakymovych 2004] Yakymovych, I.; Heldin, C.H.; Souchelnytskyi, S. Smad2 phosphorylation by type I receptor. Contribution of arginine 462 and cysteine 463 In the C terminus of Smad2 for specificity (2004), J. Biol. Chem., 279, 35781-35787.
[Ungefroren 2005] Ungefroren, H.; Groth, S.; Ruhnke, M.; Kalthoff, H.; Fandrich, F. Transforming growth factor-beta (TGF-beta) type I receptor/ALK5-dependent activation of the GADD45beta gene mediates the induction of biglycan expression by TGF-beta (2005), J. Biol. Chem., 280, 2644-2652.
[Lux 2005] Lux, A.; Beil, C.; Majety, M.; Barron, S.; Gallione, C.J.; Kuhn, H.M.; Berg, J.N.; Kioschis, P.; Marchuk, D.A.; Hafner, M. Human retroviral gag- and gag-pol-like proteins interact with the transforming growth factor-beta receptor activin receptor-like kinase 1 (2005), J. Biol. Chem., 280, 8482-8493.
[Forrester 2004] Forrester, S.G.; Warfel, P.W.; Pearce, E.J. Tegumental expression of a novel type II receptor serine/threonine kinase (SmRK2) in Schistosoma mansoni (2004), Mol. Biochem. Parasitol., 136, 149-156.
[Goumans 2003] Goumans, M.J.; Valdimarsdottir, G.; Itoh, S.; Lebrin, F.; Larsson, J.; Mummery, C.; Karlsson, S.; ten Dijke, P. Activin receptor-like kinase (ALK)1 is an antagonistic mediator of lateral TGFbeta/ALK5 signaling (2003), Mol. Cell, 12, 817-828.
[Mazerbourg 2004] Mazerbourg, S.; Klein, C.; Roh, J.; Kaivo-Oja, N.; Mottershead, D.G.; Korchynskyi, O.; Ritvos, O.; Hsueh, A.J. Growth differentiation factor-9 signaling is mediated by the type I receptor, activin receptor-like kinase 5 (2004), Mol. Endocrinol., 18, 653-665.
[Halder 2005] Halder, S.K.; Beauchamp, R.D.; Datta, P.K. A specific inhibitor of TGF-beta receptor kinase, SB-431542, as a potent antitumor agent for human cancers (2005), Neoplasia, 7, 509-521.
[Fink 2003] Fink, S.P.; Mikkola, D.; Willson, J.K.V.; Markowitz, S. TGF-beta-induced nuclear localization of Smad2 and Smad3 in Smad4 null cancer cell lines (2003), Oncogene, 22, 1317-1323.
[Watanabe 2008] Watanabe, R.; Shen, Z.P.; Tsuda, K.; Yamada, Y. Insulin gene is a target in activin receptor-like kinase 7 signaling pathway in pancreatic beta-cells (2008), Biochem. Biophys. Res. Commun., 377, 867-872.
[Kim 2008] Kim, D.K.; Choi, J.H.; An, Y.J.; Lee, H.S. Synthesis and biological evaluation of 5-(pyridin-2-yl)thiazoles as transforming growth factor-beta type1 receptor kinase inhibitors (2008), Bioorg. Med. Chem. Lett., 18, 2122-2127.
[Zhou 2008] Zhou, L.; Nguyen, A.N.; Sohal, D.; Ying Ma, J.; Pahanish, P.; Gundabolu, K.; Hayman, J.; Chubak, A.; Mo, Y.; Bhagat, T.D.; Das, B.; Kapoun, A.M.; Navas, T.A.; Parmar, S.; Kambhampati, S.; Pellagatti, A.; Braunchweig, I.; Zhang, Y.; Wickrema, A.; Medicherla, S.; Boultwood, J.; Platanias, L.C.; Higgins, L.S. Inhibition of the TGF-beta receptor I kinase promotes hematopoiesis in MDS (2008), Blood, 112, 3434-3443.
[Xu 2008a] Xu, Y.; Tabe, Y.; Jin, L.; Watt, J.; McQueen, T.; Ohsaka, A.; Andreeff, M.; Konopleva, M. TGF-beta receptor kinase inhibitor LY2109761 reverses the anti-apoptotic effects of TGF-beta1 in myelo-monocytic leukaemic cells co-cultured with stromal cells (2008), Br. J. Haematol., 142, 192-201.
[Fujiwara 2008] Fujiwara, M.; Yagi, H.; Matsuoka, R.; Akimoto, K.; Furutani, M.; Imamura, S.; Uehara, R.; Nakayama, T.; Takao, A.; Nakazawa, M.; Saji, T. Implications of mutations of activin receptor-like kinase 1 gene (ALK1) in addition to bone morphogenetic protein receptor II gene (BMPR2) in children with pulmonary arterial hypertension (2008), Circ. J., 72, 127-133.
[Bueno 2008] Bueno, L.; de Alwis, D.P.; Pitou, C.; Yingling, J.; Lahn, M.; Glatt, S.; Troconiz, I.F. Semi-mechanistic modelling of the tumour growth inhibitory effects of LY2157299, a new type I receptor TGF-beta kinase antagonist, in mice (2008), Eur. J. Cancer, 44, 142-150.
[Zhao 2008] Zhao, S.; Ammanamanchi, S.; Brattain, M.; Cao, L.; Thangasamy, A.; Wang, J.; Freeman, J.W. Smad4-dependent TGF-beta signaling suppresses RON receptor tyrosine kinase-dependent motility and invasion of pancreatic cancer cells (2008), J. Biol. Chem., 283, 11293-11301.
[Young 2008] Young, J.M.; Juengel, J.L.; Dodds, K.G.; Laird, M.; Dearden, P.K.; McNeilly, A.S.; McNatty, K.P.; Wilson, T. The activin receptor-like kinase 6 Booroola mutation enhances suppressive effects of bone morphogenetic protein 2 (BMP2), BMP4, BMP6 and growth and differentiation factor-9 on FSH release from ovine primary pituitary cell cultures (2008), J. Endocrinol., 196, 251-261.
[Xu 2008b] Xu, G.; Bernaudo, S.; Fu, G.; Lee, D.Y.; Yang, B.B.; Peng, C. Cyclin G2 is degraded through the ubiquitin-proteasome pathway and mediates the antiproliferative effect of activin receptor-like kinase 7 (2008), Mol. Biol. Cell, 19, 4968-4979.
[Haneen 2009] Haneen, S.; Johanna, H.; Ulrich, G.; Jens, S.S.; Frank, R.; Karl, H.; Peter, B. Mutation analysis of "Endoglin" and "Activin receptor-like kinase" genes in German patients with hereditary hemorrhagic telangiectasia and the value of rapid genotyping using an allele-specific PCR-technique (2009), BMC Med. Genet., 10, 53.
[Long 2009] Long, L.; Crosby, A.; Yang, X.; Southwood, M.; Upton, P.D.; Kim, D.K.; Morrell, N.W. Altered bone morphogenetic protein and transforming growth factor-beta signaling in rat models of pulmonary hypertension: potential for activin receptor-like kinase-5 inhibition in prevention and progression of disease (2009), Circulation, 119, 566-576.
[Upton 2009] Upton, P.D.; Davies, R.J.; Trembath, R.C.; Morrell, N.W. Bone morphogenetic protein (BMP) and activin type II receptors balance BMP9 signals mediated by activin receptor-like kinase-1 in human pulmonary artery endothelial cells (2009), J. Biol. Chem., 284, 15794-15804.
[Mahmoud 2009] Mahmoud, M.; Borthwick, G.M.; Hislop, A.A.; Arthur, H.M. Endoglin and activin receptor-like-kinase 1 are co-expressed in the distal vessels of the lung: implications for two familial vascular dysplasias, HHT and PAH (2009), Lab. Invest., 89, 15-25.
[Li 2008] Li, L.; Zhao, X.Y.; Wang, B.E. Down-regulation of transforming growth factor beta 1/activin receptor-like kinase 1 pathway gene expression by herbal compound 861 is related to deactivation of LX-2 cells (2008), World J. Gastroenterol., 14, 2894-2899.
[Zhou 2011] Zhou, L.; McMahon, C.; Bhagat, T.; Alencar, C.; Yu, Y.; Fazzari, M.; Sohal, D.; Heuck, C.; Gundabolu, K.; Ng, C.; Mo, Y.; Shen, W.; Wickrema, A.; Kong, G.; Friedman, E.; Sokol, L.; Mantzaris, I.; Mantzaris, G.; Pellagatti, A.; Boultwood, J.; Platanias, L.C.; Steidl, U.; Yan, L.; Yingling, J.M.; Lahn, M.M. Reduced SMAD7 leads to overactivation of TGF-beta signaling in MDS that can be reversed by a specific inhibitor of TGF-beta receptor I kinase (2011), Cancer Res., 71, 955-963.
[Chen 2016] Chen, C.L.; Kao, Y.C.; Yang, P.H.; Sung, P.J.; Wen, Z.H.; Chen, J.J.; Huang, Y.B.; Chen, P.Y. A small dibromotyrosine derivative purified from Pseudoceratina sp. suppresses TGF-beta responsiveness by inhibiting TGF-beta type I receptor serine/threonine kinase activity (2016), J. Cell. Biochem., 117, 2800-2814.
[Sun 2013] Sun, X.L.; Yu, Q.Y.; Tang, L.L.; Ji, W.; Bai, X.; Cai, H.; Liu, X.F.; Ding, X.D.; Zhu, Y.M. GsSRK, a G-type lectin S-receptor-like serine/threonine protein kinase, is a positive regulator of plant tolerance to salt stress (2013), J. Plant Physiol., 170, 505-515.
[Liu 2018] Liu, J.; Cao, D.; Liu, Y.; Li, Z.; Si, Y.; Wang, Z.; Zhang, Q.; Yu, H.; Wang, X. Expression and functional analysis of receptor-interacting serine/threonine kinase 2 (RIP2) in Japanese flounder (Paralichthys olivaceus) (2018), Fish Shellfish Immunol., 75, 327-335 .
[Ota 2018] Ota, M.; Tahara, T.; Otsuka, T.; Jing, W.; Nomura, T.; Hayashi, R.; Shimasaki, T.; Nakamura, M.; Shibata, T.; Arisawa, T. Association between receptor interacting serine/threonine kinase 2 polymorphisms and gastric cancer susceptibility (2018), Oncol. Lett., 15, 3772-3778 .
[Li 2020] Li, W.; Tang, Q.; Dai, N.; Feng, W.; Xie, C.; Cheng, G.; Liu, X.; Zhang, W.; Hu, X.; Gu, C. Receptor-interacting serine/threonine kinase 1- and 3-dependent inflammation induced in lungs of chicken infected with Pasteurella multocida (2020), Sci. Rep., 10, 6340 .